Adenosylcobalamin biosynthesis in Sinorhizobium medicae (strain WSM419) (Ensifer medicae)

Class: Cofactor biosynthesis

Member: Cobyric acid synthase, gene cobQ (Smed_1765), UniProt A6UAC0
  Function: Catalyzes amidations at positions B, D, E, and G on adenosylcobyrinic A,C-diamide. NH(2) groups are provided by glutamine, and one molecule of ATP is hydrogenolyzed for each amidation.
  Evidence for the pathway: by sequence model

Sub-pathway: adenosylcobalamin from cob(II)yrinate a,c-diamide
Step 7 of 7: Adenosylcobinamide-GDP ribazoletransferase, gene cobS (Smed_1604), UniProt A6U9W5, EC 2.7.8.26
  alpha-ribazole + adenosylcob(III)inamide-GDP = adenosylcob(III)alamin + GMP + H(+) [RHEA:16049]
  alpha-ribazole 5'-phosphate + adenosylcob(III)inamide-GDP = adenosylcob(III)alamin 5'-phosphate + GMP + H(+) [RHEA:23560]
  Cofactors: Mg(2+)
  Location: Cell inner membrane; Multi-pass membrane protein
  Function: Joins adenosylcobinamide-GDP and alpha-ribazole to generate adenosylcobalamin (Ado-cobalamin). Also synthesizes adenosylcobalamin 5'-phosphate from adenosylcobinamide-GDP and alpha-ribazole 5'-phosphate.
  Evidence for the pathway: by sequence model
